Dolichyl-diphosphooligosaccharide--protein glycosyltransferase 48 kDa subunit (gene DDOST, UniProt P39656, HMDBP01591, locus 1p36.1); also called DDOST 48 kDa subunit, Oligosaccharyl transferase 48 kDa subunit

Organism: Homo sapiens
Type: enzyme
Location: Endoplasmic reticulum membrane; Single-pass type I membrane protein
General function: Involved in dolichyl-diphosphooligosaccharide-protein glycotransferase activity
Specific function: Essential subunit of the N-oligosaccharyl transferase (OST) complex which catalyzes the transfer of a high mannose oligosaccharide from a lipid-linked oligosaccharide donor to an asparagine residue within an Asn-X-Ser/Thr consensus motif in nascent polypeptide chains.
Domains: DDOST_48kD (PF03345)

Reactions:
Dolichyl diphosphooligosaccharide + [protein]-L-asparagine = Dolichyl diphosphate + a glycoprotein with the oligosaccharide chain attached by N-beta-D-glycosyl linkage to a protein L-asparagine (experimental data)

Associated metabolites:
Dolichyl diphosphate; L-Asparagine

Pathways:
N-Glycan biosynthesis (map00510); protein glycosylation; Protein processing in endoplasmic reticulum (map04141)

Gene Ontology:
Biological process: T cell activation; translation; response to cytokine stimulus; protein N-linked glycosylation via asparagine; post-translational protein modification; innate immune response; SRP-dependent cotranslational protein targeting to membrane
Cellular component: integral to membrane; oligosaccharyltransferase complex
Component: cell part; endoplasmic reticulum membrane; membrane; organelle membrane
Function: oligosaccharyl transferase activity; dolichyl-diphosphooligosaccharide-protein glycotransferase activity; transferase activity, transferring hexosyl groups; transferase activity; catalytic activity; transferase activity, transferring glycosyl groups
Molecular function: dolichyl-diphosphooligosaccharide-protein glycotransferase activity
Process: metabolic process; macromolecule metabolic process; protein amino acid n-linked glycosylation via asparagine; macromolecule modification; protein modification process; protein amino acid glycosylation; protein amino acid n-linked glycosylation

References:
PMID 14702039, PMID 15489334, PMID 16710414, PMID 7788527, PMID 9367678